A KEGG ortholog group

The ortholog described above: afamin
KEGG ortholog K25349
Symbol: AFM

## Genes in model organisms
* Homo sapiens (human): AFM
